Caption: The potential action mechanisms of Chinese medicines in treating COVID-19. Blue arrows: Chinese medicines (CMs) might directly inhibit SRAS-CoV-2 adsorption and replication by interfering virus’s binding to ACE2 and 3CL pro. CMs can also indirectly protect target organs by inhibiting the binding of SRAS-CoV-2 to ACE2, regulating the balance of ACE2 in the body through the Ang / Mas pathway. Red arrows: CMs might reduce the production of inflammatory mediators, protect target organs, and relieve the deterioration of COVID-19 by anti-inflammatory and anti-oxidant effects through affecting the Ang / AT1R pathway. Yellow arrows: CMs might play an anti-inflammatory and immune regulatory role to prevent cytokine storm. Purple arrows: CMs also has an expectorant effect of relieving airway obstruction.
Paper: Review on the potential action mechanisms of Chinese medicines in treating Coronavirus Disease 2019 (COVID-19). Yu-Feng Huang, et al. Pharmacol Res. 2020 Aug;158:104939-104939. PMC7239792, Fig. 1
Pathway figure: Potential action mechanisms of Chinese medicines in treating COVID-19
